MNXR156298: Exit of 15, 31-O-Didesmethyl-tacrolimus into hepatic vein

Reaction: 15, 31-O-Didesmethyl-tacrolimus [side 1] = 15, 31-O-Didesmethyl-tacrolimus [side 2]
Mass and charge balanced. Transport between compartments.
Compounds:
- 15, 31-O-Didesmethyl-tacrolimus (MNXM744405; biggM:1531tacr), C42H65NO12, charge 0, SMILES C=CCC1/C=C(\C)CC(C)CC(O)C2OC(O)(C(=O)C(=O)N3CCCCC3C(=O)OC(/C(C)=C/C3CCC(O)C(O)C3)C(C)C(O)CC1=O)C(C)CC2OC

The same reaction in each source database:
- BiGG 1531TACRitr: 15, 31-O-Didesmethyl-tacrolimus [cytosol] = 15, 31-O-Didesmethyl-tacrolimus [endoplasmic reticulum]
- BiGG 1531TACRtev (Exit of 15, 31-O-Didesmethyl-tacrolimus into hepatic vein): 15, 31-O-Didesmethyl-tacrolimus [extracellular] = 15, 31-O-Didesmethyl-tacrolimus [cytosol]
- BiGG EX_1531tacr_e (Exchange reaction for 15, 31-O-Didesmethyl-tacrolimus in hepatic vein): 15, 31-O-Didesmethyl-tacrolimus [model boundary] = 15, 31-O-Didesmethyl-tacrolimus [extracellular]
